MEF2C: pathway-derived functional interactions
Reactome functional interaction network. Organism: Homo sapiens.

- MEF2C acts on [activation, inhibition] HDAC3.
- MEF2C acts on [activation, same complex, same reaction, shared input] PPARGC1A.
- MEF2C acts on [activation] GTF2A1, GTF3A, NR3C1, POLR2.
- MEF2C acts on [expression control] ADTRP, AFAP1L2, AGR2, ALOX15B, ALOX5AP, APP, ASCL1, AURKB, BHLHE40, CCL3, CD22, CD70, CD74, CDKL1, CEACAM5, CELF2, CIITA, CORO1A, CSF2, CXCR3, DEAF1, DUSP22, EGR2, FBXW7, FCER2, FCRLA, FERMT1, GATA3, GCLC, GPR183, GPR65, GRHL3, GSC, H1-4, HDAC9, HOXC5, HOXC6, IKZF3, IL2RG, IL4I1, IRF2, IRX4, ITGAX, JUP, KLC3, KLF6, KRTDAP, LAPTM5, LGALS7, LY9, MAP3K5, MEF2A, MS4A1, MSX2, MYH14, MYL2, NEK6, NFX1, NONO, NPNT, PERP, PKP1, PLCG2, PMF1, PPP1R13B, PRMT1, PRNP, PTPN6, RDX, RECQL5, RFTN1, RHOH, RUNX3, SDR16C5, SEMA3C, SEMA7A, SERPINE2, SPIB, SRCAP, TDRD1, THBS1, TLR6, TLR7, TRAF3, TSPOAP1, VGLL1, WWOX, YAP1, ZBTB32, ZNF365.
- MEF2C acts on and is inhibited (-) by [activation, inhibition] NCOR1, NR1D1.
- MEF2C is acted on by [activation, catalysis, same complex, shared input] MAPK11, MAPK14.
- MEF2C is acted on by [activation, catalysis] MAPK7.
- MEF2C is acted on by [activation, same complex, shared input] HDAC4, MYOD1.
- MEF2C is acted on by [activation] CAMK2A, CAMK2D, CAMK2G, E2F1, E2F2, E2F3, KAT2B, NCOA3, NCOR2, PPP1CA, RB1, TFDP1, UBE2I.
- MEF2C is acted on by [catalysis, same complex, shared input] MAPK12.
- MEF2C is acted on by [catalysis] MAPK13.
- MEF2C is acted on by [expression control] BCL11A, EP300, HDAC2, JUND, NANOG, POU5F1, SIX5, SP1, USF1, ZNF263.
- MEF2C is functionally linked, without direction, to [same complex, shared input] ELSPBP1, FOXO4, GATA-4, GATA4, HAND1, HAND2, MYF5, MYF6, MYOG, NKX2-5, SMAD1, SMAD3, SMAD4, TBX20, TCF3.
- MEF2C is functionally linked, without direction, to [same complex] NCOA2.
- MEF2C is functionally linked, without direction, to [same reaction] ATF2, CARM1, CREB1, CREBBP, CRTC1, CRTC2, CRTC3, ESR1, JUN, MAPK3, MESP1.
- MEF2C is inhibited by (-) [inhibition] ESRRA.